Organism: Saccharomyces cerevisiae S288C
EC: 1.5.5.2
Location: Mitochondrion matrix
General function: Involved in proline dehydrogenase activity
Specific function: Converts proline to delta-1-pyrroline-5-carboxylate

## Reactions
L-Proline + NAD => NADH + 1-Pyrroline-5-carboxylic acid + hydron

## Pathways
Arginine and proline metabolism (ec00330)

## Metabolites
NAD; NADH; 1-Pyrroline-5-carboxylic acid; L-Proline; NAD(+); 1-Pyrroline-5-carboxylate; hydron

## Gene Ontology
Function: oxidoreductase activity, acting on the CH-NH group of donors; proline dehydrogenase activity; catalytic activity; oxidoreductase activity
Process: glutamate biosynthetic process; proline metabolic process; proline catabolic process; metabolic process; cellular metabolic process; cellular amino acid and derivative metabolic process; cellular amino acid metabolic process; glutamine family amino acid metabolic process; oxidation reduction; glutamate metabolic process

## References
PMID 3125423, PMID 9169871, PMID 17322287, PMID 14562106

Protein: Proline dehydrogenase, mitochondrial (PUT1, YLR142W, UniProt P09368); also called Proline oxidase